Organism: Salmonella enterica subsp. enterica serovar Paratyphi A str. ATCC 9150
EC: 3.1.3.-
Specific function: Catalyzes the dephosphorylation of heptose(II) of the outer membrane lipopolysaccharide core.
Domains: PGAM (PF00300)

Pathways:
lipopolysaccharide metabolism

Associated metabolites:
Lipopolysaccharide

Gene Ontology:
Biological process: lipopolysaccharide metabolic process
Cellular component: periplasmic space
Molecular function: phosphatase activity

References:
PMID 15531882

Protein: Lipopolysaccharide core heptose(II)-phosphate phosphatase (gene AIS, UniProt Q5PC78, HMDBP13804)